Organism: Mycobacterium ulcerans (strain Agy99)

Member: Cobyric acid synthase, gene cobQ (MUL_3770), UniProt A0PU57
  Function: Catalyzes amidations at positions B, D, E, and G on adenosylcobyrinic A,C-diamide. NH(2) groups are provided by glutamine, and one molecule of ATP is hydrogenolyzed for each amidation.
  Evidence for the pathway: by sequence model

Sub-pathway: adenosylcobalamin from cob(II)yrinate a,c-diamide
Step 7 of 7: Adenosylcobinamide-GDP ribazoletransferase, gene cobS (MUL_3566), UniProt A0PTP3, EC 2.7.8.26
  alpha-ribazole + adenosylcob(III)inamide-GDP = adenosylcob(III)alamin + GMP + H(+) [RHEA:16049]
  alpha-ribazole 5'-phosphate + adenosylcob(III)inamide-GDP = adenosylcob(III)alamin 5'-phosphate + GMP + H(+) [RHEA:23560]
  Cofactors: Mg(2+)
  Location: Cell membrane; Multi-pass membrane protein
  Function: Joins adenosylcobinamide-GDP and alpha-ribazole to generate adenosylcobalamin (Ado-cobalamin). Also synthesizes adenosylcobalamin 5'-phosphate from adenosylcobinamide-GDP and alpha-ribazole 5'-phosphate.
  Evidence for the pathway: by sequence model

Pathway: adenosylcobalamin biosynthesis (cofactor biosynthesis) in Mycobacterium ulcerans (strain Agy99).
